Chenodeoxycholic Acid (part 7 of 11)
Homo sapiens, Comparative Toxicogenomics Database, MeSH D002635

- [Glycochenodeoxycholic Acid co-treated with Deoxycholic Acid co-treated with Chenodeoxycholic Acid co-treated with Glycodeoxycholic Acid co-treated with Glycocholic Acid] results in increased expression of KRT222 mRNA (PMID 34589561)
- [Glycochenodeoxycholic Acid co-treated with Deoxycholic Acid co-treated with Chenodeoxycholic Acid co-treated with Glycodeoxycholic Acid co-treated with Glycocholic Acid co-treated with Acetaminophen] results in decreased expression of KYNU mRNA (PMID 33819548)
- [Glycochenodeoxycholic Acid co-treated with Deoxycholic Acid co-treated with Chenodeoxycholic Acid co-treated with Glycodeoxycholic Acid co-treated with Glycocholic Acid co-treated with Atazanavir Sulfate] results in increased expression of KYNU mRNA (PMID 33819548)
- [Glycochenodeoxycholic Acid co-treated with Deoxycholic Acid co-treated with Chenodeoxycholic Acid co-treated with Glycodeoxycholic Acid co-treated with Glycocholic Acid co-treated with Cyclosporine] results in increased expression of KYNU mRNA (PMID 33819548)
- [Glycochenodeoxycholic Acid co-treated with Deoxycholic Acid co-treated with Chenodeoxycholic Acid co-treated with Glycodeoxycholic Acid co-treated with Glycocholic Acid co-treated with nefazodone] results in increased expression of KYNU mRNA (PMID 33819548)
- [6-hydroxy-5-((p- sulfophenyl)azo)-2-naphthalenesulfonic acid disodium salt co-treated with Glycochenodeoxycholic Acid co-treated with Deoxycholic Acid co-treated with Chenodeoxycholic Acid co-treated with Glycodeoxycholic Acid co-treated with Glycocholic Acid] results in increased expression of LAMA1 mRNA (PMID 34589561)
- [Triclosan co-treated with Glycochenodeoxycholic Acid co-treated with Deoxycholic Acid co-treated with Chenodeoxycholic Acid co-treated with Glycodeoxycholic Acid co-treated with Glycocholic Acid] results in increased expression of LAMP3 mRNA (PMID 34589561)
- [6-hydroxy-5-((p- sulfophenyl)azo)-2-naphthalenesulfonic acid disodium salt co-treated with Glycochenodeoxycholic Acid co-treated with Deoxycholic Acid co-treated with Chenodeoxycholic Acid co-treated with Glycodeoxycholic Acid co-treated with Glycocholic Acid] results in decreased expression of LBP mRNA (PMID 34589561)
- [Glycochenodeoxycholic Acid co-treated with Deoxycholic Acid co-treated with Chenodeoxycholic Acid co-treated with Glycodeoxycholic Acid co-treated with Glycocholic Acid co-treated with 6-hydroxy-5-((p- sulfophenyl)azo)-2-naphthalenesulfonic acid disodium salt] results in decreased expression of LBP mRNA (PMID 33819548)
- [Glycochenodeoxycholic Acid co-treated with Deoxycholic Acid co-treated with Chenodeoxycholic Acid co-treated with Glycodeoxycholic Acid co-treated with Glycocholic Acid co-treated with Acetaminophen] results in decreased expression of LBP mRNA (PMID 33819548)
- [Glycochenodeoxycholic Acid co-treated with Deoxycholic Acid co-treated with Chenodeoxycholic Acid co-treated with Glycodeoxycholic Acid co-treated with Glycocholic Acid co-treated with Atazanavir Sulfate] results in decreased expression of LBP mRNA (PMID 33819548)
- [Glycochenodeoxycholic Acid co-treated with Deoxycholic Acid co-treated with Chenodeoxycholic Acid co-treated with Glycodeoxycholic Acid co-treated with Glycocholic Acid co-treated with Cyclosporine] results in decreased expression of LBP mRNA (PMID 33819548)
- [Glycochenodeoxycholic Acid co-treated with Deoxycholic Acid co-treated with Chenodeoxycholic Acid co-treated with Glycodeoxycholic Acid co-treated with Glycocholic Acid co-treated with nefazodone] results in decreased expression of LBP mRNA (PMID 33819548)
- [Glycochenodeoxycholic Acid co-treated with Deoxycholic Acid co-treated with Chenodeoxycholic Acid co-treated with Glycodeoxycholic Acid co-treated with Glycocholic Acid] results in decreased expression of LBP mRNA (PMID 33819548)
- [Acetaminophen co-treated with Glycochenodeoxycholic Acid co-treated with Deoxycholic Acid co-treated with Chenodeoxycholic Acid co-treated with Glycodeoxycholic Acid co-treated with Glycocholic Acid] results in increased expression of LCN2 mRNA (PMID 34589561)
- [Tartrazine co-treated with Glycochenodeoxycholic Acid co-treated with Deoxycholic Acid co-treated with Chenodeoxycholic Acid co-treated with Glycodeoxycholic Acid co-treated with Glycocholic Acid] results in increased expression of LCN2 mRNA (PMID 34589561)
- [Glycochenodeoxycholic Acid co-treated with Deoxycholic Acid co-treated with Chenodeoxycholic Acid co-treated with Glycodeoxycholic Acid co-treated with Glycocholic Acid co-treated with Acetaminophen] results in decreased expression of LDLR mRNA (PMID 33819548)
- [Glycochenodeoxycholic Acid co-treated with Deoxycholic Acid co-treated with Chenodeoxycholic Acid co-treated with Glycodeoxycholic Acid co-treated with Glycocholic Acid co-treated with Atazanavir Sulfate] results in increased expression of LDLR mRNA (PMID 33819548)
- [Glycochenodeoxycholic Acid co-treated with Deoxycholic Acid co-treated with Chenodeoxycholic Acid co-treated with Glycodeoxycholic Acid co-treated with Glycocholic Acid co-treated with Cyclosporine] results in increased expression of LDLR mRNA (PMID 33819548)
- [Glycochenodeoxycholic Acid co-treated with Deoxycholic Acid co-treated with Chenodeoxycholic Acid co-treated with Glycodeoxycholic Acid co-treated with Glycocholic Acid co-treated with nefazodone] results in increased expression of LDLR mRNA (PMID 33819548)
- [Tartrazine co-treated with Glycochenodeoxycholic Acid co-treated with Deoxycholic Acid co-treated with Chenodeoxycholic Acid co-treated with Glycodeoxycholic Acid co-treated with Glycocholic Acid] results in decreased expression of LEAP2 mRNA (PMID 34589561)
- [Glycochenodeoxycholic Acid co-treated with Deoxycholic Acid co-treated with Chenodeoxycholic Acid co-treated with Glycodeoxycholic Acid co-treated with Glycocholic Acid co-treated with Acetaminophen] results in decreased expression of LIPC mRNA (PMID 33819548)
- [Glycochenodeoxycholic Acid co-treated with Deoxycholic Acid co-treated with Chenodeoxycholic Acid co-treated with Glycodeoxycholic Acid co-treated with Glycocholic Acid co-treated with Atazanavir Sulfate] results in decreased expression of LIPC mRNA (PMID 33819548)
- [Glycochenodeoxycholic Acid co-treated with Deoxycholic Acid co-treated with Chenodeoxycholic Acid co-treated with Glycodeoxycholic Acid co-treated with Glycocholic Acid co-treated with Cyclosporine] results in decreased expression of LIPC mRNA (PMID 33819548)
- [Glycochenodeoxycholic Acid co-treated with Deoxycholic Acid co-treated with Chenodeoxycholic Acid co-treated with Glycodeoxycholic Acid co-treated with Glycocholic Acid co-treated with nefazodone] results in decreased expression of LIPC mRNA (PMID 33819548)
- [Glycochenodeoxycholic Acid co-treated with Deoxycholic Acid co-treated with Chenodeoxycholic Acid co-treated with Glycodeoxycholic Acid co-treated with Glycocholic Acid co-treated with Tartrazine] results in decreased expression of LIPC mRNA (PMID 33819548)
- [Glycochenodeoxycholic Acid co-treated with Deoxycholic Acid co-treated with Chenodeoxycholic Acid co-treated with Glycodeoxycholic Acid co-treated with Glycocholic Acid] results in decreased expression of LIPC mRNA (PMID 33819548)
- [Acetaminophen co-treated with Glycochenodeoxycholic Acid co-treated with Deoxycholic Acid co-treated with Chenodeoxycholic Acid co-treated with Glycodeoxycholic Acid co-treated with Glycocholic Acid] results in increased expression of LMO4 mRNA (PMID 34589561)
- [Glycochenodeoxycholic Acid co-treated with Deoxycholic Acid co-treated with Chenodeoxycholic Acid co-treated with Glycodeoxycholic Acid co-treated with Glycocholic Acid co-treated with Acetaminophen] results in decreased expression of LY96 mRNA (PMID 33819548)
- [Glycochenodeoxycholic Acid co-treated with Deoxycholic Acid co-treated with Chenodeoxycholic Acid co-treated with Glycodeoxycholic Acid co-treated with Glycocholic Acid co-treated with Atazanavir Sulfate] results in increased expression of LY96 mRNA (PMID 33819548)
- [Glycochenodeoxycholic Acid co-treated with Deoxycholic Acid co-treated with Chenodeoxycholic Acid co-treated with Glycodeoxycholic Acid co-treated with Glycocholic Acid co-treated with Cyclosporine] results in increased expression of LY96 mRNA (PMID 33819548)
- [Glycochenodeoxycholic Acid co-treated with Deoxycholic Acid co-treated with Chenodeoxycholic Acid co-treated with Glycodeoxycholic Acid co-treated with Glycocholic Acid co-treated with nefazodone] results in increased expression of LY96 mRNA (PMID 33819548)
- [Glycochenodeoxycholic Acid co-treated with Deoxycholic Acid co-treated with Chenodeoxycholic Acid co-treated with Glycodeoxycholic Acid co-treated with Glycocholic Acid co-treated with Tartrazine] results in increased expression of LY96 mRNA (PMID 33819548)
- [Cyclosporine co-treated with Glycochenodeoxycholic Acid co-treated with Deoxycholic Acid co-treated with Chenodeoxycholic Acid co-treated with Glycodeoxycholic Acid co-treated with Glycocholic Acid] results in decreased expression of MAF mRNA (PMID 32152650)
- [Glycochenodeoxycholic Acid co-treated with Deoxycholic Acid co-treated with Chenodeoxycholic Acid co-treated with Glycodeoxycholic Acid co-treated with Glycocholic Acid co-treated with 6-hydroxy-5-((p- sulfophenyl)azo)-2-naphthalenesulfonic acid disodium salt] results in decreased expression of MAF mRNA (PMID 33819548)
- [Glycochenodeoxycholic Acid co-treated with Deoxycholic Acid co-treated with Chenodeoxycholic Acid co-treated with Glycodeoxycholic Acid co-treated with Glycocholic Acid co-treated with Acetaminophen] results in increased expression of MAF mRNA (PMID 33819548)
- [Glycochenodeoxycholic Acid co-treated with Deoxycholic Acid co-treated with Chenodeoxycholic Acid co-treated with Glycodeoxycholic Acid co-treated with Glycocholic Acid co-treated with Tartrazine] results in decreased expression of MAF mRNA (PMID 33819548)
- [Glycochenodeoxycholic Acid co-treated with Deoxycholic Acid co-treated with Chenodeoxycholic Acid co-treated with Glycodeoxycholic Acid co-treated with Glycocholic Acid co-treated with Triclosan] results in decreased expression of MAF mRNA (PMID 33819548)
- [nefazodone co-treated with Glycochenodeoxycholic Acid co-treated with Deoxycholic Acid co-treated with Chenodeoxycholic Acid co-treated with Glycodeoxycholic Acid co-treated with Glycocholic Acid] results in decreased expression of MAF mRNA (PMID 32152650)
- [Atazanavir Sulfate co-treated with Glycochenodeoxycholic Acid co-treated with Deoxycholic Acid co-treated with Chenodeoxycholic Acid co-treated with Glycodeoxycholic Acid co-treated with Glycocholic Acid] results in increased expression of MAFF mRNA (PMID 32152650)
- [Cyclosporine co-treated with Glycochenodeoxycholic Acid co-treated with Deoxycholic Acid co-treated with Chenodeoxycholic Acid co-treated with Glycodeoxycholic Acid co-treated with Glycocholic Acid] results in increased expression of MAFF mRNA (PMID 32152650)
- [Glycochenodeoxycholic Acid co-treated with Deoxycholic Acid co-treated with Chenodeoxycholic Acid co-treated with Glycodeoxycholic Acid co-treated with Glycocholic Acid co-treated with 6-hydroxy-5-((p- sulfophenyl)azo)-2-naphthalenesulfonic acid disodium salt] results in decreased expression of MAFF mRNA (PMID 33819548)
- [Glycochenodeoxycholic Acid co-treated with Deoxycholic Acid co-treated with Chenodeoxycholic Acid co-treated with Glycodeoxycholic Acid co-treated with Glycocholic Acid co-treated with Acetaminophen] results in increased expression of MAFF mRNA (PMID 33819548)
- [Glycochenodeoxycholic Acid co-treated with Deoxycholic Acid co-treated with Chenodeoxycholic Acid co-treated with Glycodeoxycholic Acid co-treated with Glycocholic Acid co-treated with Tartrazine] results in increased expression of MAFF mRNA (PMID 33819548)
- [Glycochenodeoxycholic Acid co-treated with Deoxycholic Acid co-treated with Chenodeoxycholic Acid co-treated with Glycodeoxycholic Acid co-treated with Glycocholic Acid] results in decreased expression of MAFF mRNA (PMID 33819548)
- [nefazodone co-treated with Glycochenodeoxycholic Acid co-treated with Deoxycholic Acid co-treated with Chenodeoxycholic Acid co-treated with Glycodeoxycholic Acid co-treated with Glycocholic Acid] results in increased expression of MAFF mRNA (PMID 32152650)
- [Cyclosporine co-treated with Glycochenodeoxycholic Acid co-treated with Deoxycholic Acid co-treated with Chenodeoxycholic Acid co-treated with Glycodeoxycholic Acid co-treated with Glycocholic Acid] results in increased expression of MAFG mRNA (PMID 32152650)
- [nefazodone co-treated with Glycochenodeoxycholic Acid co-treated with Deoxycholic Acid co-treated with Chenodeoxycholic Acid co-treated with Glycodeoxycholic Acid co-treated with Glycocholic Acid] results in increased expression of MAFG mRNA (PMID 32152650)
- [Cyclosporine co-treated with Glycochenodeoxycholic Acid co-treated with Deoxycholic Acid co-treated with Chenodeoxycholic Acid co-treated with Glycodeoxycholic Acid co-treated with Glycocholic Acid] results in increased expression of MAFK mRNA (PMID 32152650)
- [nefazodone co-treated with Glycochenodeoxycholic Acid co-treated with Deoxycholic Acid co-treated with Chenodeoxycholic Acid co-treated with Glycodeoxycholic Acid co-treated with Glycocholic Acid] results in increased expression of MAFK mRNA (PMID 32152650)
- [Atazanavir Sulfate co-treated with Glycochenodeoxycholic Acid co-treated with Deoxycholic Acid co-treated with Chenodeoxycholic Acid co-treated with Glycodeoxycholic Acid co-treated with Glycocholic Acid] results in increased expression of MAP1LC3B mRNA (PMID 32152650)
- [Cyclosporine co-treated with Glycochenodeoxycholic Acid co-treated with Deoxycholic Acid co-treated with Chenodeoxycholic Acid co-treated with Glycodeoxycholic Acid co-treated with Glycocholic Acid] results in increased expression of MAP1LC3B mRNA (PMID 32152650)
- [nefazodone co-treated with Glycochenodeoxycholic Acid co-treated with Deoxycholic Acid co-treated with Chenodeoxycholic Acid co-treated with Glycodeoxycholic Acid co-treated with Glycocholic Acid] results in increased expression of MAP1LC3B mRNA (PMID 32152650)
- [Cyclosporine co-treated with Glycochenodeoxycholic Acid co-treated with Deoxycholic Acid co-treated with Chenodeoxycholic Acid co-treated with Glycodeoxycholic Acid co-treated with Glycocholic Acid] results in increased expression of MAP2K1 mRNA (PMID 32152650)
- [Cyclosporine co-treated with Glycochenodeoxycholic Acid co-treated with Deoxycholic Acid co-treated with Chenodeoxycholic Acid co-treated with Glycodeoxycholic Acid co-treated with Glycocholic Acid] results in increased expression of MAP2K2 mRNA (PMID 32152650)
- [Glycochenodeoxycholic Acid co-treated with Deoxycholic Acid co-treated with Chenodeoxycholic Acid co-treated with Glycodeoxycholic Acid co-treated with Glycocholic Acid co-treated with Acetaminophen] results in increased expression of MAP2K2 mRNA (PMID 33819548)
- [Glycochenodeoxycholic Acid co-treated with Deoxycholic Acid co-treated with Chenodeoxycholic Acid co-treated with Glycodeoxycholic Acid co-treated with Glycocholic Acid co-treated with Tartrazine] results in increased expression of MAP2K2 mRNA (PMID 33819548)
- [Atazanavir Sulfate co-treated with Glycochenodeoxycholic Acid co-treated with Deoxycholic Acid co-treated with Chenodeoxycholic Acid co-treated with Glycodeoxycholic Acid co-treated with Glycocholic Acid] results in decreased expression of MAP2K6 mRNA (PMID 32152650)
- [Cyclosporine co-treated with Glycochenodeoxycholic Acid co-treated with Deoxycholic Acid co-treated with Chenodeoxycholic Acid co-treated with Glycodeoxycholic Acid co-treated with Glycocholic Acid] results in decreased expression of MAP2K6 mRNA (PMID 32152650)
- [Glycochenodeoxycholic Acid co-treated with Deoxycholic Acid co-treated with Chenodeoxycholic Acid co-treated with Glycodeoxycholic Acid co-treated with Glycocholic Acid co-treated with 6-hydroxy-5-((p- sulfophenyl)azo)-2-naphthalenesulfonic acid disodium salt] results in increased expression of MAP2K6 mRNA (PMID 33819548)
- [Glycochenodeoxycholic Acid co-treated with Deoxycholic Acid co-treated with Chenodeoxycholic Acid co-treated with Glycodeoxycholic Acid co-treated with Glycocholic Acid co-treated with Acetaminophen] results in decreased expression of MAP2K6 mRNA (PMID 33819548)
- [Glycochenodeoxycholic Acid co-treated with Deoxycholic Acid co-treated with Chenodeoxycholic Acid co-treated with Glycodeoxycholic Acid co-treated with Glycocholic Acid co-treated with Tartrazine] results in decreased expression of MAP2K6 mRNA (PMID 33819548)
- [Glycochenodeoxycholic Acid co-treated with Deoxycholic Acid co-treated with Chenodeoxycholic Acid co-treated with Glycodeoxycholic Acid co-treated with Glycocholic Acid co-treated with Triclosan] results in decreased expression of MAP2K6 mRNA (PMID 33819548)
- [nefazodone co-treated with Glycochenodeoxycholic Acid co-treated with Deoxycholic Acid co-treated with Chenodeoxycholic Acid co-treated with Glycodeoxycholic Acid co-treated with Glycocholic Acid] results in decreased expression of MAP2K6 mRNA (PMID 32152650)
- [Glycochenodeoxycholic Acid co-treated with Deoxycholic Acid co-treated with Chenodeoxycholic Acid co-treated with Glycodeoxycholic Acid co-treated with Glycocholic Acid co-treated with Acetaminophen] results in decreased expression of MAP3K5 mRNA (PMID 33819548)
- [Glycochenodeoxycholic Acid co-treated with Deoxycholic Acid co-treated with Chenodeoxycholic Acid co-treated with Glycodeoxycholic Acid co-treated with Glycocholic Acid co-treated with Tartrazine] results in increased expression of MAP3K5 mRNA (PMID 33819548)
- [Cyclosporine co-treated with Glycochenodeoxycholic Acid co-treated with Deoxycholic Acid co-treated with Chenodeoxycholic Acid co-treated with Glycodeoxycholic Acid co-treated with Glycocholic Acid] results in increased expression of MAPK9 mRNA (PMID 32152650)
- [Atazanavir Sulfate co-treated with Glycochenodeoxycholic Acid co-treated with Deoxycholic Acid co-treated with Chenodeoxycholic Acid co-treated with Glycodeoxycholic Acid co-treated with Glycocholic Acid] results in increased expression of MAPKAPK3 mRNA (PMID 32152650)
- [Cyclosporine co-treated with Glycochenodeoxycholic Acid co-treated with Deoxycholic Acid co-treated with Chenodeoxycholic Acid co-treated with Glycodeoxycholic Acid co-treated with Glycocholic Acid] results in increased expression of MAPKAPK3 mRNA (PMID 32152650)
- [Glycochenodeoxycholic Acid co-treated with Deoxycholic Acid co-treated with Chenodeoxycholic Acid co-treated with Glycodeoxycholic Acid co-treated with Glycocholic Acid co-treated with Acetaminophen] results in increased expression of MAPKAPK3 mRNA (PMID 33819548)
- [Glycochenodeoxycholic Acid co-treated with Deoxycholic Acid co-treated with Chenodeoxycholic Acid co-treated with Glycodeoxycholic Acid co-treated with Glycocholic Acid co-treated with Tartrazine] results in increased expression of MAPKAPK3 mRNA (PMID 33819548)
- [nefazodone co-treated with Glycochenodeoxycholic Acid co-treated with Deoxycholic Acid co-treated with Chenodeoxycholic Acid co-treated with Glycodeoxycholic Acid co-treated with Glycocholic Acid] results in increased expression of MAPKAPK3 mRNA (PMID 32152650)
- [6-hydroxy-5-((p- sulfophenyl)azo)-2-naphthalenesulfonic acid disodium salt co-treated with Glycochenodeoxycholic Acid co-treated with Deoxycholic Acid co-treated with Chenodeoxycholic Acid co-treated with Glycodeoxycholic Acid co-treated with Glycocholic Acid] results in decreased expression of MCTP1 mRNA (PMID 34589561)
- [Tartrazine co-treated with Glycochenodeoxycholic Acid co-treated with Deoxycholic Acid co-treated with Chenodeoxycholic Acid co-treated with Glycodeoxycholic Acid co-treated with Glycocholic Acid] results in increased expression of MEDAG mRNA (PMID 34589561)
- [Glycochenodeoxycholic Acid co-treated with Deoxycholic Acid co-treated with Chenodeoxycholic Acid co-treated with Glycodeoxycholic Acid co-treated with Glycocholic Acid] results in increased expression of MFSD2A mRNA (PMID 34589561)
- [Glycochenodeoxycholic Acid co-treated with Deoxycholic Acid co-treated with Chenodeoxycholic Acid co-treated with Glycodeoxycholic Acid co-treated with Glycocholic Acid co-treated with 6-hydroxy-5-((p- sulfophenyl)azo)-2-naphthalenesulfonic acid disodium salt] results in increased expression of MGST1 mRNA (PMID 33819548)
- [Glycochenodeoxycholic Acid co-treated with Deoxycholic Acid co-treated with Chenodeoxycholic Acid co-treated with Glycodeoxycholic Acid co-treated with Glycocholic Acid co-treated with Acetaminophen] results in decreased expression of MGST1 mRNA (PMID 33819548)
- [Glycochenodeoxycholic Acid co-treated with Deoxycholic Acid co-treated with Chenodeoxycholic Acid co-treated with Glycodeoxycholic Acid co-treated with Glycocholic Acid co-treated with Tartrazine] results in increased expression of MGST1 mRNA (PMID 33819548)
- [Cyclosporine co-treated with Glycochenodeoxycholic Acid co-treated with Deoxycholic Acid co-treated with Chenodeoxycholic Acid co-treated with Glycodeoxycholic Acid co-treated with Glycocholic Acid] results in decreased expression of MGST2 mRNA (PMID 32152650)
- [Glycochenodeoxycholic Acid co-treated with Deoxycholic Acid co-treated with Chenodeoxycholic Acid co-treated with Glycodeoxycholic Acid co-treated with Glycocholic Acid co-treated with Acetaminophen] results in decreased expression of MGST2 mRNA (PMID 33819548)
- [Glycochenodeoxycholic Acid co-treated with Deoxycholic Acid co-treated with Chenodeoxycholic Acid co-treated with Glycodeoxycholic Acid co-treated with Glycocholic Acid co-treated with Cyclosporine] results in decreased expression of MGST2 mRNA (PMID 33819548)
- [Glycochenodeoxycholic Acid co-treated with Deoxycholic Acid co-treated with Chenodeoxycholic Acid co-treated with Glycodeoxycholic Acid co-treated with Glycocholic Acid co-treated with nefazodone] results in decreased expression of MGST2 mRNA (PMID 33819548)
- [nefazodone co-treated with Glycochenodeoxycholic Acid co-treated with Deoxycholic Acid co-treated with Chenodeoxycholic Acid co-treated with Glycodeoxycholic Acid co-treated with Glycocholic Acid] results in decreased expression of MGST2 mRNA (PMID 32152650)
- [Atazanavir Sulfate co-treated with Glycochenodeoxycholic Acid co-treated with Deoxycholic Acid co-treated with Chenodeoxycholic Acid co-treated with Glycodeoxycholic Acid co-treated with Glycocholic Acid] results in increased expression of MLKL mRNA (PMID 32152650)
- [Cyclosporine co-treated with Glycochenodeoxycholic Acid co-treated with Deoxycholic Acid co-treated with Chenodeoxycholic Acid co-treated with Glycodeoxycholic Acid co-treated with Glycocholic Acid] results in increased expression of MLKL mRNA (PMID 32152650)
- [Glycochenodeoxycholic Acid co-treated with Deoxycholic Acid co-treated with Chenodeoxycholic Acid co-treated with Glycodeoxycholic Acid co-treated with Glycocholic Acid co-treated with Acetaminophen] results in decreased expression of MLKL mRNA (PMID 33819548)
- [Glycochenodeoxycholic Acid co-treated with Deoxycholic Acid co-treated with Chenodeoxycholic Acid co-treated with Glycodeoxycholic Acid co-treated with Glycocholic Acid co-treated with Atazanavir Sulfate] results in increased expression of MLKL mRNA (PMID 33819548)
- [Glycochenodeoxycholic Acid co-treated with Deoxycholic Acid co-treated with Chenodeoxycholic Acid co-treated with Glycodeoxycholic Acid co-treated with Glycocholic Acid co-treated with Cyclosporine] results in increased expression of MLKL mRNA (PMID 33819548)
- [Glycochenodeoxycholic Acid co-treated with Deoxycholic Acid co-treated with Chenodeoxycholic Acid co-treated with Glycodeoxycholic Acid co-treated with Glycocholic Acid co-treated with Tartrazine] results in increased expression of MLKL mRNA (PMID 33819548)
- [nefazodone co-treated with Glycochenodeoxycholic Acid co-treated with Deoxycholic Acid co-treated with Chenodeoxycholic Acid co-treated with Glycodeoxycholic Acid co-treated with Glycocholic Acid] results in increased expression of MLKL mRNA (PMID 32152650)
- [Tartrazine co-treated with Glycochenodeoxycholic Acid co-treated with Deoxycholic Acid co-treated with Chenodeoxycholic Acid co-treated with Glycodeoxycholic Acid co-treated with Glycocholic Acid] results in increased expression of MMP1 mRNA (PMID 34589561)
- [Acetaminophen co-treated with Glycochenodeoxycholic Acid co-treated with Deoxycholic Acid co-treated with Chenodeoxycholic Acid co-treated with Glycodeoxycholic Acid co-treated with Glycocholic Acid] results in increased expression of MMP10 mRNA (PMID 34589561)
- [Glycochenodeoxycholic Acid co-treated with Deoxycholic Acid co-treated with Chenodeoxycholic Acid co-treated with Glycodeoxycholic Acid co-treated with Glycocholic Acid] results in increased expression of MMP10 mRNA (PMID 34589561)
- [Tartrazine co-treated with Glycochenodeoxycholic Acid co-treated with Deoxycholic Acid co-treated with Chenodeoxycholic Acid co-treated with Glycodeoxycholic Acid co-treated with Glycocholic Acid] results in increased expression of MMP10 mRNA (PMID 34589561)
- [Triclosan co-treated with Glycochenodeoxycholic Acid co-treated with Deoxycholic Acid co-treated with Chenodeoxycholic Acid co-treated with Glycodeoxycholic Acid co-treated with Glycocholic Acid] results in increased expression of MMP10 mRNA (PMID 34589561)
- [Glycochenodeoxycholic Acid co-treated with Deoxycholic Acid co-treated with Chenodeoxycholic Acid co-treated with Glycodeoxycholic Acid co-treated with Glycocholic Acid co-treated with Acetaminophen] results in decreased expression of MMUT mRNA (PMID 33819548)
- [Glycochenodeoxycholic Acid co-treated with Deoxycholic Acid co-treated with Chenodeoxycholic Acid co-treated with Glycodeoxycholic Acid co-treated with Glycocholic Acid co-treated with Atazanavir Sulfate] results in decreased expression of MMUT mRNA (PMID 33819548)
- [Glycochenodeoxycholic Acid co-treated with Deoxycholic Acid co-treated with Chenodeoxycholic Acid co-treated with Glycodeoxycholic Acid co-treated with Glycocholic Acid co-treated with Cyclosporine] results in decreased expression of MMUT mRNA (PMID 33819548)
- [Glycochenodeoxycholic Acid co-treated with Deoxycholic Acid co-treated with Chenodeoxycholic Acid co-treated with Glycodeoxycholic Acid co-treated with Glycocholic Acid co-treated with nefazodone] results in decreased expression of MMUT mRNA (PMID 33819548)
- [Glycochenodeoxycholic Acid co-treated with Deoxycholic Acid co-treated with Chenodeoxycholic Acid co-treated with Glycodeoxycholic Acid co-treated with Glycocholic Acid co-treated with Tartrazine] results in decreased expression of MMUT mRNA (PMID 33819548)
- [Glycochenodeoxycholic Acid co-treated with Deoxycholic Acid co-treated with Chenodeoxycholic Acid co-treated with Glycodeoxycholic Acid co-treated with Glycocholic Acid] results in decreased expression of MMUT mRNA (PMID 33819548)
- [Glycochenodeoxycholic Acid co-treated with Deoxycholic Acid co-treated with Chenodeoxycholic Acid co-treated with Glycodeoxycholic Acid co-treated with Glycocholic Acid] results in decreased expression of MRC1 mRNA (PMID 34589561)
- [Triclosan co-treated with Glycochenodeoxycholic Acid co-treated with Deoxycholic Acid co-treated with Chenodeoxycholic Acid co-treated with Glycodeoxycholic Acid co-treated with Glycocholic Acid] results in decreased expression of MRC1 mRNA (PMID 34589561)
- [Glycochenodeoxycholic Acid co-treated with Deoxycholic Acid co-treated with Chenodeoxycholic Acid co-treated with Glycodeoxycholic Acid co-treated with Glycocholic Acid co-treated with 6-hydroxy-5-((p- sulfophenyl)azo)-2-naphthalenesulfonic acid disodium salt] results in decreased expression of MTTP mRNA (PMID 33819548)
- [Glycochenodeoxycholic Acid co-treated with Deoxycholic Acid co-treated with Chenodeoxycholic Acid co-treated with Glycodeoxycholic Acid co-treated with Glycocholic Acid co-treated with Acetaminophen] results in decreased expression of MTTP mRNA (PMID 33819548)
- [Glycochenodeoxycholic Acid co-treated with Deoxycholic Acid co-treated with Chenodeoxycholic Acid co-treated with Glycodeoxycholic Acid co-treated with Glycocholic Acid co-treated with Atazanavir Sulfate] results in decreased expression of MTTP mRNA (PMID 33819548)
- [Glycochenodeoxycholic Acid co-treated with Deoxycholic Acid co-treated with Chenodeoxycholic Acid co-treated with Glycodeoxycholic Acid co-treated with Glycocholic Acid co-treated with Cyclosporine] results in decreased expression of MTTP mRNA (PMID 33819548)
- [Glycochenodeoxycholic Acid co-treated with Deoxycholic Acid co-treated with Chenodeoxycholic Acid co-treated with Glycodeoxycholic Acid co-treated with Glycocholic Acid co-treated with nefazodone] results in decreased expression of MTTP mRNA (PMID 33819548)
- [Glycochenodeoxycholic Acid co-treated with Deoxycholic Acid co-treated with Chenodeoxycholic Acid co-treated with Glycodeoxycholic Acid co-treated with Glycocholic Acid co-treated with Tartrazine] results in decreased expression of MTTP mRNA (PMID 33819548)
- [Glycochenodeoxycholic Acid co-treated with Deoxycholic Acid co-treated with Chenodeoxycholic Acid co-treated with Glycodeoxycholic Acid co-treated with Glycocholic Acid] results in decreased expression of MTTP mRNA (PMID 33819548)
- [Tartrazine co-treated with Glycochenodeoxycholic Acid co-treated with Deoxycholic Acid co-treated with Chenodeoxycholic Acid co-treated with Glycodeoxycholic Acid co-treated with Glycocholic Acid] results in decreased expression of MTTP mRNA (PMID 34589561)
